MNXR163721: (S)-beta-macrocarpene,[reduced NADPH---hemoprotein reductase]:oxygen oxidoreductase (zealexin A1-forming)

Reaction: (S)-beta-macrocarpene + 3 [Reduced NADPH---hemoprotein reductase] + 3 O2 = 3 [Oxidized NADPH---hemoprotein reductase] + zealexin A1 + 4 H2O
Not balanced or not checked.
Compounds:
- (S)-beta-macrocarpene (MNXM4209; chebi:61344), C15H24, charge 0, SMILES CC1=CC[C@@H](C2=CCCC(C)(C)C2)CC1
- [Reduced NADPH---hemoprotein reductase] (MNXM728239; keggC:C03024)
- O2 (MNXM735438; chebi:15379), O2, charge 0, SMILES O=O
- [Oxidized NADPH---hemoprotein reductase] (MNXM729103; keggC:C03161)
- zealexin A1 (MNXM7886; chebi:141852), C15H21O2, charge -1, SMILES CC1(C)CCC=C([C@@H]2CC=C(C(=O)[O-])CC2)C1
- H2O (WATER; mnx:WATER), H2O, charge 0, SMILES [H]O[H]
EC numbers: 1.14.14.160 (zealexin A1 synthase)

The same reaction in each source database:
- KEGG R12226 ((S)-beta-macrocarpene,[reduced NADPH---hemoprotein reductase]:oxygen oxidoreductase (zealexin A1-forming)): (S)-beta-Macrocarpene + 3 Oxygen + 3 [Reduced NADPH---hemoprotein reductase] <=> Zealexin A1 + 4 H2O + 3 [Oxidized NADPH---hemoprotein reductase]
